ATP:an alpha-Hep-(1->3)-alpha-Hep-(1->5)-[alpha-Kdo-(2->4)]-alpha-Kdo-(2->6)-[lipid A] heptoseI 4-O-phosphotransferase
KEGG reaction R12951

Equation
ATP + G13205 <=> ADP + G13206

Compounds
* ATP (C00002, C10H16N5O13P3)
* ADP (C00008, C10H15N5O10P2)

Enzymes
* lipopolysaccharide core heptose(I) kinase (EC 2.7.1.235)
